# BCYRN1 (brain cytoplasmic RNA 1)

Organism: Homo sapiens
Source: OmniPath curated lncRNA targets

Targets, direction not stated (1):
- PABPC1 (poly(A) binding protein cytoplasmic 1): LncRNADisease; PMID 7684772
